MNXR105551: Amino Acid-Polyamine-Organocation (APC)

Reaction: L-methionine [side 1] + L-tryptophan [side 2] = L-methionine [side 2] + L-tryptophan [side 1]
Mass and charge balanced. Transport between compartments.
Compounds:
- L-methionine (MNXM738804; chebi:57844), C5H11NO2S, charge 0, SMILES CSCC[C@H]([NH3+])C(=O)[O-]
- L-tryptophan (MNXM741553; chebi:57912), C11H12N2O2, charge 0, SMILES [NH3+][C@@H](CC1=CNC2=C1C=CC=C2)C(=O)[O-]
EC numbers: 2.A.3.8.1

The same reaction in each source database:
- BiGG r1597 (Amino Acid-Polyamine-Organocation (APC)): L-Methionine [cytosol] + L-Tryptophan [extracellular] = L-Tryptophan [cytosol] + L-Methionine [extracellular]
- VMH r1597: L-tryptophan [cytosol] + L-methionine [extracellular] => L-methionine [cytosol] + L-tryptophan [extracellular]
